MNXR183288: malonyl-[acyl-carrier protein]-methyl-ester:malonyl-[acyl-carrier protein] C-acyltransferase

Reaction: CO2 (MNXM13) + 3-Ketoglutaryl-[acp] methyl ester (MNXM725935) + ACP (MNXM740696) = Malonyl-[acp] methyl ester (MNXM728994) + Malonyl-acyl-carrierprotein- (MNXM731940)
Not balanced or not checked.
Compounds:
- CO2 (MNXM13; chebi:16526), CO2, charge 0, SMILES O=C=O
- 3-Ketoglutaryl-[acp] methyl ester (MNXM725935; keggC:C20372), C6H7O4S*, charge 0, SMILES [*]SC(=O)CC(=O)CC(=O)OC
- ACP (MNXM740696; seedM:cpd11493)
- Malonyl-[acp] methyl ester (MNXM728994; keggC:C19673), C4H5O3S*, charge 0, SMILES [*]SC(=O)CC(=O)OC
- Malonyl-acyl-carrierprotein- (MNXM731940; seedM:cpd11492)

The same reaction in each source database:
- ModelSEED rxn40014 (malonyl-[acyl-carrier protein]-methyl-ester:malonyl-[acyl-carrier protein] C-acyltransferase): Malonyl-acyl-carrierprotein- + Malonyl-CoA methyl ester = CO2 + ACP + 3-Ketoglutaryl-[acp] methyl ester
